Text mining of the figure suggests these Homo sapiens genes: VEGFC, VEGFA, VEGFB

Caption: Proposed model of SALL4’s role in gastric cancer angiogenesis. SALL4 functions as a transcription factor that binds to VEGF-A, B, and C promoters and activates their expression. Exosomal delivery of si-SALL4-B and thalidomide results in targeted inhibition of SALL4-B and VEGF-A, B, and C expression, leading to suppression of gastric cancer angiogenesis
Paper: SALL4 promotes angiogenesis in gastric cancer by regulating VEGF expression and targeting SALL4/VEGF pathway inhibits cancer progression. Fatma A. Abouelnazar, et al. Cancer Cell Int. 2023;23:149. PMC10388482, F9
Pathway figure: SALL4 promotes angiogenesis in gastric cancer by regulating VEGF expression and targeting SALL4/VEGF pathway inhibits cancer progression
